Organism: Ralstonia eutropha H16
Source: RegPrecise 3
Regulator type: Transcription factor
Size: 1 genes in 1 operons
Method: comparative genomics reconstruction; positions are relative to the first gene's start codon

Regulated operons:
Operon PF11142
  Site: AACTGTCAGG-(8)-CTGAACAGTT-(7)-AACTGTTCAC-(0)-AACTGTACAT at -80 (score 20.5)
  PF11142 (H16_A0279): Protein of unknown function DUF2917

Regulon: RALTA_A0216 regulon
Regulator family: GntR/MocR
Regulator locus tag: H16_A0278
Regulog: RALTA_A0216 - Ralstonia
